Organism: Homo sapiens
Source: PhosphoSitePlus regulatory sites

Modified sites with a known effect (3):
- S1011 phosphorylation: FFKRQYKsILQEENR | function: molecular association, regulation | protein binding: 14-3-3 zeta (induced) | PMID 19401330
- S1021 phosphorylation: QEENRRDsWSYINSK | function: activity, induced; molecular association, regulation; phosphorylation | process: carcinogenesis, induced; cell motility, induced; cell growth, inhibited; cell motility, altered; cytoskeletal reorganization | protein binding: PXN (disrupted); PXN (induced); syndecan-1 (induced); PXN iso2 (disrupted) | PMID 11533025; 12837751; 17603879; 18583710; 23979717; 31562188
- Y1024 phosphorylation: NRRDSWSyINSKSND | function: molecular association, regulation | process: cytoskeletal reorganization; cell motility, inhibited | protein binding: PXN iso2 (induced); PXN (induced) | note: rescued by Rac1 inhibition | PMID 19401330; 23979717

Protein: ITGA4 (integrin subunit alpha 4)
Protein type: Cell adhesion; Membrane protein, integral; Motility/polarity/chemotaxis; Receptor, misc.
UniProt: P13612
